(R)-2-hydroxybutyrate (cpd23313) in ModelSEED biochemistry

formula C4H7O3, charge -1, mass 104.0; SMILES CC[C@@H](O)C(=O)[O-]; InChIKey AFENDNXGAFYKQO-GSVOUGTGSA-M

Synonyms: (R)-2-hydroxybutanoate; D-2-hydroxybutyrate; D-2-hydroxybutyric acid; D-alpha-hydroxybutyrate

MetaCyc CPD-12253

Consumed in:
- NADP + (R)-2-hydroxybutyrate <=> NADPH + H+ + 2-Oxobutyrate (rxn48536)
- (R)-2-hydroxybutyrate + 2 Cytochromes-C-Oxidized <=> 2 H+ + 2-Oxobutyrate + 2 Cytochromes-C-Reduced (rxn57635)